Branched-chain amino acids degradation 1
KEGG network element N00832, Homo sapiens
Type: Reference

Definition:
[Leu,Val,Ile] -- BCAT1/2 -> [KIC,KIV,KMV]

Steps:
1. [Leu,Val,Ile] ([L-Leucine, L-Valine, L-Isoleucine]) is converted or moved to [KIC,KIV,KMV] ([4-Methyl-2-oxopentanoate, 3-Methyl-2-oxobutanoic acid, (S)-3-Methyl-2-oxopentanoic acid]) by BCAT1/2 (BCAT1, BCAT2).

Metabolites:
* L-Leucine (C00123)
* L-Valine (C00183)
* L-Isoleucine (C00407)
* 4-Methyl-2-oxopentanoate (C00233)
* 3-Methyl-2-oxobutanoic acid (C00141)
* (S)-3-Methyl-2-oxopentanoic acid (C00671)

Genes:
* BCAT1; branched chain amino acid transaminase 1 (GeneID 586)
* BCAT2; branched chain amino acid transaminase 2 (GeneID 587)

Network maps:
* Valine, leucine and isoleucine degradation (nt06024)

Pathways:
* Valine, leucine and isoleucine degradation (hsa00280)
